Pathway figure: Methanol utilization (MUT) pathway in P
Paper: Recombinant protein expression in Pichia pastoris strains with an engineered methanol utilization pathway. Florian W Krainer, et al. Microb Cell Fact. 2012;11:22-22. PMC3295664, F1
Text mining of the figure suggests these Homo sapiens genes: AOX1, FBP1, TPI1

Caption: Methanol utilization (MUT) pathway in P. pastoris. A, MUT pathway overview (adapted from [] and []); B, catalytic reaction of DAS1, DAS2 and hypothetically TKL1; C, catalytic reaction of FLD1; D, catalytic reaction of TKL1 in the pentose phosphate pathway. ADH: methylformate synthase. AOX: alcohol oxidase. CAT: catalase. DAK: dihydroxyacetone kinase. DHA: dihydroxyacetone. DHAP: dihydroxyacetone phosphate. F1,6BP: fructose-1,6-bisphosphate. F6P: fructose-6-phosphate. FBA: fructose-1,6-bisphosphate aldolase. FBP: fructose-1,6-bisphosphatase. FLD: formaldehyde dehydrogenase. FDH: formate dehydrogenase. FGH: S-formylglutathione hydrolase. GAP: glyceraldehyde-3-phosphate. GSH: glutathione. Pyr: pyruvate. PPP: pentose phosphate pathway. Ri5P: ribose-5-phosphate. SeHe7P: sedoheptulose-7-phosphate. TCA: tricarboxylic acid cycle. Xu5P: xylulose-5-phosphate.
